Organism: Homo sapiens
Source: OmniPath curated transcription factor targets

Targets, with the resources that list them (8):
- AGO1 (argonaute RISC component 1): CollecTRI, DoRothEA, GEREDB, TRRUST; PMID 19147588
- AXIN2 (axin 2): CollecTRI, DoRothEA, TRRUST; PMID 22098624
- DHX9 (DExH-box helicase 9): CollecTRI, DoRothEA, GEREDB, TRRUST; PMID 19147588, 22098624
- DICER1 (dicer 1, ribonuclease III): CollecTRI, DoRothEA, GEREDB, JASPAR, SIGNOR, TRRUST; PMID 19147588, 22098624, 22689055
- HDAC8 (histone deacetylase 8): CollecTRI, DoRothEA, HOCOMOCO, TRRUST; PMID 23482931
- KMT2A (lysine methyltransferase 2A): CollecTRI, DoRothEA, TRRUST; PMID 20019190
- NCAM1 (neural cell adhesion molecule 1): CollecTRI, DoRothEA, ExTRI, GEREDB, JASPAR, NTNU.Curated, TRRUST; PMID 20049565
- NKX3-1 (NK3 homeobox 1): CollecTRI, DoRothEA, TRRUST; PMID 20019190

Transcription factor: SOX4 (SRY-box transcription factor 4)
